Source: MetaCyc pathway diagram

Processes:
1. H2O + geranyl diphosphate => (-)-endo-fenchol + diphosphate
   catalysed by: monoterpene synthase; (-)-endo-fenchol cyclase
2. (-)-endo-fenchol => α-fenchene
3. α-fenchene + 2 O2 => CO2 + H2O + α-fenchocamphorone
   catalysed by: fenchene dehydrogenase

Pathway name: fenchone biosynthesis

Identifier: PWY-6449
